Possible Homo sapiens genes, matched automatically to the figure's text: TFAM, NRF1, UCP2

Caption: Figure.
Paper: Heat shock protein 22 modulates NRF1/TFAM-dependent mitochondrial biogenesis and DRP1-sparked mitochondrial apoptosis through AMPK-PGC1α signaling pathway to alleviate the early brain injury of subarachnoid hemorrhage in rats. Haiyan Fan, et al. Redox Biol. 2021 Apr;40:101856. PMC7816003, GA1
Pathway figure: Heat shock protein 22 modulates NRF1/TFAM-dependent mitochondrial biogenesis and DRP1-sparked mitochondrial apoptosis through AMPK-PGC1A signaling pathway to alleviate the early brain injury of subarachnoid hemorrhage in rats
